Gpr107 (MGI:MGI:2139054)
GO-CAM causal activity model. Organism: Mus musculus.

Annotated activities:
- Gpr107 has clathrin heavy chain binding [PMID 24849652]
- Gpr107 acts causally upstream of or within clathrin-dependent endocytosis [PMID 24849652]
- Gpr107 has protein binding; input Vps35 [PMID 24849652]
Other statements:
- Gpr107 (located in clathrin-coated vesicle) [PMID 24849652]
- Gpr107 (located in early endosome) [PMID 24849652]